caffeine biosynthesis II (via paraxanthine)

Organisms with evidence: Camellia sinensis, Coffea arabica
Source: PlantCyc 17.0

Identifier: PWY-5038
Pathway class: Caffeine Biosynthesis
Expected taxonomic range: Malvaceae; Theaceae; Rubiaceae
References: PMID 10984041, 10364410, 12746542, 12527364

Summary:
Evidence from tracer studies in tea indicates that an alternative caffeine biosynthesis pathway via paraxanthine exists in addition to the major pathwaycaffeine biosynthesis I. Partially purification and subsequent characterization of a tea N-methyltransferase showed that 7-methylxanthine is metabolized to theobromine as well as paraxanthine. However its conversion to theobromine is at a 10-fold faster rate than its conversion to paraxanthine. Because of this preferential conversion of 7-methylxansine to theobromine, the depicted caffeine biosynthesis via paraxanthine is a minor route. Caffeine synthases characterized from both tea and coffee showed effective conversion of paraxanthine to caffeine[PMID 10984041, 10364410, 12746542, 12527364].

Reaction steps:
1. S-adenosyl-L-methionine + xanthosine => 7-methylxanthosine + S-adenosyl-L-homocysteine (EC 2.1.1.158; RXN-7596)
   enzyme: xanthosine:S-adenosylmethionine 7-N-methyltransferase [Coffea arabica], encoded by CaXMT1; evidence: PMID 12746542. Note: The recombinant CaXMT1 protein, derived from a cDNA clone isolated from immature fruits of coffee, specifically converts xanthosine to 7-methylxanthosine. XMP is not an effective substrate. The CaXMT1 gene is expressed in young and expanded leaves, flower buds, immature fruits, but not in mature fruits.
   enzyme: xanthosine:S-adenosyl-L-methionine 7-N-methyltransferase [Coffea arabica], encoded by CmXRS1; evidence: PMID 12860386. Note: The purified recombinant enzyme catalyzes the first N-methylation reaction in caffeine biosynthesis. It only has 7-N-methylation activity that converts xanthosine to 7-methylxanthosine. It does not have the 1-N- or 3-N-methylation activity. XMP is not an effective substrate. The coffee CmXRS1 gene is expressed in developing endosperms, young leaves, and flower buds. The strongest expression was found in the developing endosperm.
2. 7-methylxanthosine + H2O => D-ribofuranose + 7-methylxanthine + H+ (EC 3.2.2.25; RXN-7597)
   enzyme: 7-methylxanthosine hydrolase [Camellia sinensis], gene not recorded (protein N-methyl nucleosidase); inhibited by EDTA, 7-methylxanthine. Note: The partially purified tea N-methyl nucleosidase hydrolyzes 7-methylxanthosine to 7-methylxanthine. It has broad substrate specificities and effectively hydrolyzes 3- and 7-methylpurines, including 3-methyladenosine p-toluenesulfonate, 7-methylguanosine, 3- and 7-methylinosine, 3- and 7-methylxanthosine.
3. S-adenosyl-L-methionine + 7-methylxanthine => H+ + paraxanthine + S-adenosyl-L-homocysteine (RXN-7600)
   enzyme: 7-methylxanthine:S-adenosyl-L-methionine 1-N-methyltransferase [Camellia sinensis], gene not recorded. Note: Partially purification and subsequent characterization of a tea N-methyltransferase showed that 7-methylxanthine is metabolized to theobromine as well as paraxanthine. However its conversion to theobromine is at a 10-fold faster rate than its conversion to paraxanthine.
4. S-adenosyl-L-methionine + paraxanthine => H+ + caffeine + S-adenosyl-L-homocysteine (EC 2.1.1.160; RXN-7601)
   enzyme: paraxanthine:S-adenosyl-L-methionine 3-N-methyltransferase [Coffea arabica], encoded by CCS1; evidence: PMID 12527364. Note: Seven cDNA clones of tentative caffeine synthase were isolated from coffee. They share very high homology among themselves (over 80% identity on the amino acid level), but low homology (40%) with the tea caffeine synthase TCS1, known sequences of salicylic acid carboxyl methyltransferase, benzoic acid carboxyl methyltransferase, and jasmonic acid carboxyl methyltransferase. The tissue-specific expression patterns and transcript intensities of these tentative coffee caffeine synthase genes vary, but they are all expressed in young leaves, developing endosperms, and flower buds. The recombinant CCS1, in the protein's native form, shows dual methylation activities that can convert 7-methylxanthine to theobromine and theobromine to caffeine. In addition, the enzyme also uses paraxanthine as an effective substrate and converts it to caffeine.
   enzyme: paraxanthine:S-adenosyl-L-methionine 3-N-methyltransferase [Camellia sinensis], gene not recorded (protein caffeine synthase); evidence: PMID 10364410. Note: The caffeine synthase purified from young tea leaves has 3-N- and 1-N-methyltransferase activities. It has high activities towards 7-methylxanthine and paraxanthine, and lower activities towards theobromine and 3-methylxanthine. It has no enzyme activity towards xanthosine or XMP. The native enzyme is a monomer.
   enzyme: paraxanthine:S-adenosyl-L-methionine 3-N-methyltransferase [Coffea arabica], encoded by CaDXMT1; evidence: PMID 12746542. Note: The recombinant CaDXMT1 catalyzes the conversion of 7-methylxansine to theobromine and theobromine to caffeine. In addition, CaDXMT1 also converts paraxanthine to caffeine. Paraxanthine appears to be the most preferred substrate. XMP is not an effective substrate. CaDXMT1 is predominantly expressed in immature fruits of coffee.
   enzyme: paraxanthine:S-adenosyl-L-methionine 3-N-methyltransferase [Camellia sinensis], encoded by TCS1; evidence: PMID 10984041. Note: The recombinant TCS1 protein has high activities towards 7-methylxanthine and paraxanthine, and low activities towards theobromine and 1-methylxanthine. No enzyme activity was detected with xanthosine.

Genes (5): CaXMT1, CmXRS1, CCS1, CaDXMT1, TCS1
